Curated chemical-gene interactions, Comparative Toxicogenomics Database
Organism: Oryctolagus cuniculus

Interactions in context:
- the compound inhibits the reaction [4,4'-Diisothiocyanostilbene-2,2'-Disulfonic Acid inhibits the reaction [Doxorubicin results in increased expression of ANXA5 protein]] (PMID 18164246)
- the compound inhibits the reaction [4,4'-Diisothiocyanostilbene-2,2'-Disulfonic Acid inhibits the reaction [Doxorubicin results in increased activity of CASP3 protein]] (PMID 18164246)

Compound: Wortmannin (MeSH D000077191)
